(24S)-hydroxycholesterol 24-sulfate + 3'-phosphoadenylyl sulfate = (24S)-hydroxycholesterol 3,24-disulfate + adenosine 3',5'-bisphosphate + H(+)
Rhea reaction RHEA:52352

Left side:
- (24S)-hydroxycholesterol 24-sulfate [(24S)-hydroxycholesterol 24-sulfate(1−)]: CHEBI:136566; formula C27H45O5S, charge -1; SMILES CC(C)[C@H](CC[C@@H](C)[C@H]1CC[C@H]2[C@@H]3CC=C4C[C@@H](O)CC[C@]4(C)[C@H]3CC[C@]12C)OS(=O)(=O)[O-]
- 3'-phosphoadenylyl sulfate [3'-phosphonato-5'-adenylyl sulfate(4−)]: CHEBI:58339; formula C10H11N5O13P2S, charge -4; SMILES Nc1ncnc2c1ncn2[C@@H]1O[C@H](COP(=O)([O-])OS(=O)(=O)[O-])[C@@H](OP(=O)([O-])[O-])[C@H]1O
Right side:
- (24S)-hydroxycholesterol 3,24-disulfate [(24S)-hydroxycholesterol 3,24-disulfate(2−)]: CHEBI:136568; formula C27H44O8S2, charge -2; SMILES CC(C)[C@H](CC[C@@H](C)[C@H]1CC[C@H]2[C@@H]3CC=C4C[C@@H](OS(=O)(=O)[O-])CC[C@]4(C)[C@H]3CC[C@]12C)OS(=O)(=O)[O-]
- adenosine 3',5'-bisphosphate [adenosine 3',5'-bismonophosphate(4−)]: CHEBI:58343; formula C10H11N5O10P2, charge -4; SMILES Nc1ncnc2c1ncn2[C@@H]1O[C@H](COP(=O)([O-])[O-])[C@@H](OP(=O)([O-])[O-])[C@H]1O
- H(+) [hydron]: CHEBI:15378; formula H, charge 1; SMILES [H+]
Reaction SMILES (left to right): [H][C@@]12C/C=C3/C[C@@H](O)CC[C@]3(C)[C@@]1([H])CC[C@@]1(C)[C@@]2([H])CC[C@]1([H])[C@H](C)CC[C@H](OS(=O)(=O)[O-])C(C)C.NC1=NC=NC2=C1N=CN2[C@@H]1O[C@H](COP(=O)([O-])OS(=O)(=O)[O-])[C@@H](OP(=O)([O-])[O-])[C@H]1O>>[H][C@@]12C/C=C3/C[C@@H](OS(=O)(=O)[O-])CC[C@]3(C)[C@@]1([H])CC[C@@]1(C)[C@@]2([H])CC[C@]1([H])[C@H](C)CC[C@H](OS(=O)(=O)[O-])C(C)C.NC1=NC=NC2=C1N=CN2[C@@H]1O[C@H](COP(=O)([O-])[O-])[C@@H](OP(=O)([O-])[O-])[C@H]1O.[H+]
Status: approved, chemically balanced.

Enzymes curated in Swiss-Prot (4 proteins, 4 organisms):
- Homo sapiens (Human): SULT2A1, Sulfotransferase 2A1 (Q06520; physiological direction left-to-right; experimental; PMID:19589875)
- Macaca fascicularis (Crab-eating macaque) (Cynomolgus monkey): SULT2A1, Sulfotransferase 2A1 (P52842; physiological direction left-to-right; by similarity)
- Mus musculus (Mouse): Sult2a1, Sulfotransferase 2A1 (P52843; physiological direction left-to-right; by similarity)
- Rattus norvegicus (Rat): Sult2a1, Sulfotransferase 2A1 (P15709; physiological direction left-to-right; by similarity)

Literature: PMID:19589875
